5alpha-Campestan-3-one <=> Campestanol
KEGG reaction R07466

## Equation
5alpha-Campestan-3-one <=> Campestanol

## Compounds
* 5alpha-Campestan-3-one (C15786, C28H48O)
* Campestanol (C15787, C28H50O)

## Substrate-product pairs
* 5alpha-Campestan-3-one / Campestanol (RC00144)

## Pathways
* Brassinosteroid biosynthesis (map00905)
* Metabolic pathways (map01100)
* Biosynthesis of secondary metabolites (map01110)

## Comment
* Physiologia Plantarum 126:539-548 (2006)
* incomplete reaction
